MIR15A (Homo sapiens): relations recorded in Comparative Toxicogenomics Database
Pathway Commons computed the links between genes from records about chemicals. Many just mean that two genes share a chemical or a treatment in the cited papers.

MIR15A changes the state of PARP1 [PMID 21056550]; PTK2 [PMID 21056550].
MIR15A is affected by 17beta-hydroxy-5alpha-androstan-3-one [PMID 25846647]; 2,3,7,8-tetrachlorodibenzodioxine [PMID 30096437, 37318321]; 5-chloro-7-iodoquinolin-8-ol [PMID 22415087]; Resveratrol [PMID 25605016]; Silver [PMID 24974767]; arsenite(3-) [PMID 22728250]; biphenyl-4-amine [PMID 24857880]; cadmium dichloride [PMID 20145152, 26314618]; camptothecin [PMID 24726431]; doxorubicin [PMID 26842497]; formaldehyde [PMID 21147603]; hydrogen peroxide [PMID 26339600]; hydroquinone [PMID 28733890]; manganese(II) chloride [PMID 28986288]; paraben [PMID 26090578]; phenols [PMID 26090578]; progesterone [PMID 22950660]; sodium arsenite [PMID 28972549, 32068019]; zinc dichloride [PMID 22415087].